Regulon: MOCO_RNA_motif regulon
Species: Shewanella denitrificans OS217
Database: RegPrecise 3
Biological process: Molybdopterin biosynthesis; Molybdenum homeostasis
Effector: Molybdenum
Regulator family: RF01055
Regulog: MOCO_RNA_motif - Shewanellaceae
Regulator type: RNA regulatory element
Size: 7 genes in 1 operons
Method: comparative genomics reconstruction; positions are relative to the first gene's start codon

Regulated operons:
- moaA-moaC-moaD-moaE-modA-modB-modC. Element: CATTGACGGTTCTCC... at -87 (score 91.3). Genes: moaA (Sden_0101): Molybdenum cofactor biosynthesis protein MoaA; moaC (Sden_0102): Molybdenum cofactor biosynthesis protein MoaC; moaD (Sden_0103): Molybdenum cofactor biosynthesis protein MoaD; moaE (Sden_0104): Molybdenum cofactor biosynthesis protein MoaE; modA (Sden_0105): Molybdenum ABC transporter, periplasmic molybdenum-binding protein ModA (TC 3.A.1.8.1); modB (Sden_0106): Molybdenum ABC transporter, permease protein (TC 3.A.1.8.1); modC (Sden_0107): Molybdenum ABC transporter, ATP-binding protein (TC 3.A.1.8.1).
